Functional selectivity of the adenosine A1 receptor
Functional selectivity of adenosine receptor ligands. Dennis Verzijl, et al. Purinergic Signal. 2011 Jun;7(2):171-192. PMC3146648, Fig. 2

Functional selectivity of the adenosine A1 receptor. The A1R can activate Gαs and Gαq/11 proteins besides the classical Gαipathway. The non-selective agonist NECA has higher intrinsic activity for these alternative pathways than A1R-selective agonists. The intrinsic activities of A1R-selective agonists such as CHA, CPA, and CPeCA for the alternative G proteins differ amongst each other as well. Allosteric modulators such as 2A3BT-class PAMs can bias signaling of orthosteric ligands. The endogenous enzyme ADA appears to function as a natural extracellular allosteric modulator of A1Rs, possibly in close cooperation with the intracellular scaffold protein Hsc73. Signaling through G proteins and β-arrestins converges at the level of ERK1/2 activation. Interaction with scaffold proteins like 4.1G protein may favor functional selectivity by stabilizing distinct receptor conformations. See references in the text for more detailed information
